Pathway figure: RCAN1-mediated calcineurin inhibition as a target for cancer therapy
Paper: RCAN1-mediated calcineurin inhibition as a target for cancer therapy. Mengyi Lao, et al. Mol Med. 2022;28:69. PMC9206313, F2
Candidate Homo sapiens genes, from OCR of the figure and alias matching: IGF1R, IGF1, CXCL8, CXCR2, PROKR1, VEGFA, IL11, RCAN1, NFE2L3, GC, MAK

Caption: The signaling pathway of RCAN1 in tumor progression. A RCAN1 inhibits CN activity by blocking the CN-essential substrate recruitment site, LxVP and PxIxIT interaction grooves, by using its LxVP and PxIxIT motif. The inhibition of CN by RCAN1 can be weakened by phosphorylation of RCAN1. B RCAN1-regulated CN. RCAN1 inhibits CN-NFAT pathway and NFAT-regulated gene transcription, including IGF-1, VEGFA, ANG-2, IFI27, CXCL8, IL-8, and IL-11. C CN-independent RCAN1 regulation. GC binds to GREs in the RCAN1.1 transcription start site, inducing apoptosis cells. RCAN1 inhibits NFE2L3 and the NF-κB signaling pathway
